The Putative Beta-Barrel Porin/Alpha Amylase or Phenol_MetA-deg (BBP/AA) Family (TC 9.B.153)

Transporter Classification Database family. Class 9: Incompletely Characterized Transport Systems; subclass 9.B: Putative transport proteins. Superfamily: Outer Membrane Pore-forming Protein I (OMPP-I) Superfamily.

The BBP/AA family consists of proteins predicted to consist of outer membane beta-barrels. However they are often annotated in the NCBI protein database as the DUF1551 or PF04314 family, alpha-amylase catalytic proteins, members of the Phenol_MetA-deg (MetA-pathway of phenol degradation) superfamily, signal peptide proteins and porins. These proteins are numerous and present in a wide range of Gram-negative bacteria. Some have C-terminal peptidoglycan-binding OmpA-like domains as well as other domains, and have sizes that can be as small as 300 aas and as large as 900 aas. They show sequence similarity with other families such as 9.B.186 and 9.B.170 which may all have an OmpA peptidoglycan-binding domain. Although these proteins are listed as members of the Outer Membrane Pore-forming Protein (OMPP-I) Superfamily , it is not certain that they show sequence similarity in their putative porin domains. Still, the members of sub-family 9.B.153.3 seem to all have the OmpA-like domain.